Ksr1-CK2-MEK-14-3-3 complex, PDGF treated
Mus musculus, CORUM

The authors showed that mutation of lysine 360 and arginine 363 to either alanine residues (KR/AA) or to glutamine and glycine residues KR/QG (as found in the C-Raf C1 domain) abolished CK2 binding but had no effect on the association of MEK and 14-3-3, proteins that bind to sites outside the C1 domain. Since the authors did not specify Mek, we used Mek1.

Functions: protein phosphorylation; MAPK cascade; plasma membrane
Cell line: NIH3T3 cells, brain
Purification: anti tag coimmunoprecipitation
Reference: PMID 17174095

Subunits (6):
- Csnk2a2 (casein kinase 2, alpha prime polypeptide): Casein kinase II subunit alpha'
- Csnk2a1 (casein kinase 2, alpha 1 polypeptide): Casein kinase II subunit alpha
- Csnk2b (casein kinase 2, beta polypeptide): Casein kinase II subunit beta
- Ksr1 (kinase suppressor of ras 1): Kinase suppressor of Ras 1
- Map2k1 (mitogen-activated protein kinase kinase 1): Dual specificity mitogen-activated protein kinase kinase 1
- Ywhaz (tyrosine 3-monooxygenase/tryptophan 5-monooxygenase activation protein, zeta polypeptide): 14-3-3 protein zeta/delta
